ferruginol
Rattus norvegicus, Comparative Toxicogenomics Database, MeSH C431074

Interactions in context:
- ferruginol inhibits the reaction [Isoproterenol results in decreased activity of CAT protein] (PMID 32946155)
- ferruginol inhibits the reaction [Isoproterenol results in increased secretion of IL6 protein] (PMID 32946155)
- ferruginol inhibits the reaction [Isoproterenol results in increased secretion of TNF protein] (PMID 32946155)
- ferruginol inhibits the reaction [Isoproterenol results in increased expression of TNNI3 protein] (PMID 32946155)
- ferruginol inhibits the reaction [Isoproterenol results in increased expression of TNNT2 protein] (PMID 32946155)

Effects on cell and tissue processes:
- ferruginol inhibits the reaction [Isoproterenol results in increased creatine kinase activity], in Serum (PMID 32946155)
- ferruginol inhibits the reaction [[Isoproterenol affects glutathione metabolic process] which results in decreased abundance of Glutathione], in Heart (PMID 32946155)
- ferruginol inhibits the reaction [Isoproterenol results in decreased glutathione peroxidase activity], in Heart (PMID 32946155)
- ferruginol inhibits the reaction [Isoproterenol results in increased inflammatory response], in Heart (PMID 32946155)
- ferruginol inhibits the reaction [[Isoproterenol affects lipid catabolic process] which results in increased abundance of Lipid Peroxides], in Plasma (PMID 32946155)
- ferruginol inhibits the reaction [[Isoproterenol affects lipid catabolic process] which results in increased abundance of Lipid Peroxides], in Heart (PMID 32946155)
- ferruginol inhibits the reaction [[Isoproterenol affects lipid catabolic process] which results in increased abundance of Thiobarbituric Acid Reactive Substances], in Plasma (PMID 32946155)
- ferruginol inhibits the reaction [[Isoproterenol affects lipid catabolic process] which results in increased abundance of Thiobarbituric Acid Reactive Substances], in Heart (PMID 32946155)
- ferruginol inhibits the reaction [Isoproterenol results in decreased P-type sodium:potassium-exchanging transporter activity], in Heart (PMID 32946155)
- ferruginol inhibits the reaction [Isoproterenol results in decreased superoxide dismutase activity], in Heart (PMID 32946155)
